Organism: Homo sapiens
Category: Metabolite Pathway / Metabolic

Description:
Isovalerylglycine (IVG) is an acyl glycine. Acyl glycines are normally minor metabolites of fatty acids. However, the excretion of certain acyl glycines is increased in several inborn errors of metabolism. In certain cases the measurement of these metabolites in body fluids can be used to diagnose disorders associated with mitochondrial fatty acid beta-oxidation. Acyl glycines are produced through the action of glycine N-acyltransferase (EC 2.3.1.13) which is an enzyme that catalyzes the chemical reaction: acyl-CoA + glycine < -- > CoA + N-acylglycine. Isovalerylglycine is a byproduct of the catabolism of the aminoacid leucine. Accumulation of isovalerylglycine occurs in Isovaleric Acidemia (IVA). IVA (OMIM/ McKusick 243500) is an autosomal recessive disorder caused by mutations in the isovaleryl-CoA dehydrogenase (EC 1.3.99.10) gene. The deficiency of this enzyme in the metabolism of leucine leads to the accumulation of a series of isovaleryl-CoA metabolites, such as isovalerylglycine. It is very important to caution for false positive results when screening for isovaleric acidemia by tandem mass spectrometry based on dried blood-spot levels of C5-acylcarnitines, including isovalerylcarnitine and its isomer, pivaloylcarnitine; pivaloylcarnitine is derived from pivalate-generating antibiotics, and has caused many false-positive results. Isovalerylglycine is a biomarker for the consumption of cheese.

Proteins:
Glycine N-acyltransferase (GLYAT, Q6IB77)

Compounds and other labels in the diagram:
Acetyl-CoA; Coenzyme A; Glycine; Isovalerylglycine; Protein

References:
PMID 26317986, PMID 34986597, PMID 17850781, PMID 10630424, PMID 22475485, PMID 16554811

Pathway: Metabolism and Physiological Effects of Isovalerylglycine (SMP0126748, PW128352)